Left side:
- L-pipecolate [L-pipecolic acid zwitterion]: CHEBI:61185; formula C6H11NO2, charge 0; SMILES O=C([O-])[C@@H]1CCCC[NH2+]1
- malonyl-CoA [malonyl-CoA(5−)]: CHEBI:57384; formula C24H33N7O19P3S, charge -5; SMILES CC(C)(COP(=O)([O-])OP(=O)([O-])OC[C@H]1O[C@@H](n2cnc3c(N)ncnc32)[C@H](O)[C@@H]1OP(=O)([O-])[O-])[C@@H](O)C(=O)NCCC(=O)NCCSC(=O)CC(=O)[O-]
- 3 x NADPH [NADPH(4−)]: CHEBI:57783; formula C21H26N7O17P3, charge -4; SMILES NC(=O)C1=CN([C@@H]2O[C@H](COP(=O)([O-])OP(=O)([O-])OC[C@H]3O[C@@H](n4cnc5c(N)ncnc54)[C@H](OP(=O)([O-])[O-])[C@@H]3O)[C@@H](O)[C@H]2O)C=CC1
- 5 x H(+) [hydron]: CHEBI:15378; formula H, charge 1; SMILES [H+]
Right side:
- (1R,8aS)-octahydroindolizin-1-ol [(1R,8aS)-octahydroindolizin-1-ol(1+)]: CHEBI:167675; formula C8H16NO, charge 1; SMILES O[C@@H]1CC[NH+]2CCCC[C@@H]12
- CO2 [carbon dioxide]: CHEBI:16526; formula CO2, charge 0; SMILES O=C=O
- CoA [coenzyme A(4−)]: CHEBI:57287; formula C21H32N7O16P3S, charge -4; SMILES CC(C)(COP(=O)([O-])OP(=O)([O-])OC[C@H]1O[C@@H](n2cnc3c(N)ncnc32)[C@H](O)[C@@H]1OP(=O)([O-])[O-])[C@@H](O)C(=O)NCCC(=O)NCCS
- 3 x NADP(+) [NADP(3−)]: CHEBI:58349; formula C21H25N7O17P3, charge -3; SMILES NC(=O)c1ccc[n+]([C@@H]2O[C@H](COP(=O)([O-])OP(=O)([O-])OC[C@H]3O[C@@H](n4cnc5c(N)ncnc54)[C@H](OP(=O)([O-])[O-])[C@@H]3O)[C@@H](O)[C@H]2O)c1
- 2 x H2O [water]: CHEBI:15377; formula H2O, charge 0; SMILES O
Reaction SMILES (left to right): [H][C@@]1(C(=O)[O-])CCCC[NH2+]1.CC(C)(COP(=O)([O-])OP(=O)([O-])OC[C@H]1O[C@@H](N2C=NC3=C2N=CN=C3N)[C@H](O)[C@@H]1OP(=O)([O-])[O-])[C@@H](O)C(=O)NCCC(=O)NCCSC(=O)CC(=O)[O-].NC(=O)C1=CN([C@@H]2O[C@H](COP(=O)([O-])OP(=O)([O-])OC[C@H]3O[C@@H](N4C=NC5=C4N=CN=C5N)[C@H](OP(=O)([O-])[O-])[C@@H]3O)[C@@H](O)[C@H]2O)C=CC1.NC(=O)C1=CN([C@@H]2O[C@H](COP(=O)([O-])OP(=O)([O-])OC[C@H]3O[C@@H](N4C=NC5=C4N=CN=C5N)[C@H](OP(=O)([O-])[O-])[C@@H]3O)[C@@H](O)[C@H]2O)C=CC1.NC(=O)C1=CN([C@@H]2O[C@H](COP(=O)([O-])OP(=O)([O-])OC[C@H]3O[C@@H](N4C=NC5=C4N=CN=C5N)[C@H](OP(=O)([O-])[O-])[C@@H]3O)[C@@H](O)[C@H]2O)C=CC1.[H+].[H+].[H+].[H+].[H+]>>[H][C@@]12CCCC[NH+]1CC[C@H]2O.O=C=O.NC(=O)C1=CC=C[N+]([C@@H]2O[C@H](COP(=O)([O-])OP(=O)([O-])OC[C@H]3O[C@@H](N4C=NC5=C4N=CN=C5N)[C@H](OP(=O)([O-])[O-])[C@@H]3O)[C@@H](O)[C@H]2O)=C1.NC(=O)C1=CC=C[N+]([C@@H]2O[C@H](COP(=O)([O-])OP(=O)([O-])OC[C@H]3O[C@@H](N4C=NC5=C4N=CN=C5N)[C@H](OP(=O)([O-])[O-])[C@@H]3O)[C@@H](O)[C@H]2O)=C1.NC(=O)C1=CC=C[N+]([C@@H]2O[C@H](COP(=O)([O-])OP(=O)([O-])OC[C@H]3O[C@@H](N4C=NC5=C4N=CN=C5N)[C@H](OP(=O)([O-])[O-])[C@@H]3O)[C@@H](O)[C@H]2O)=C1.CC(C)(COP(=O)([O-])OP(=O)([O-])OC[C@H]1O[C@@H](N2C=NC3=C2N=CN=C3N)[C@H](O)[C@@H]1OP(=O)([O-])[O-])[C@@H](O)C(=O)NCCC(=O)NCCS.[H]O[H].[H]O[H]
Status: approved, chemically balanced.

Enzymes curated in Swiss-Prot (2 proteins, 2 organisms):
- Metarhizium robertsii (strain ARSEF 23 / ATCC MYA-3075) (Metarhizium anisopliae (strain ARSEF 23)): swnK, PKS-NRPS hybrid synthetase swnK (E9F8M3; physiological direction left-to-right; experimental; PMID:32786262)
- Trichophyton mentagrophytes (strain ATCC MYA-4681 / CBS 112371) (Arthroderma benhamiae): swnK, PKS-NRPS hybrid synthetase swnK (D4AU31; physiological direction left-to-right; by similarity)

Literature: PMID:32786262

These participants make up RHEA:67128: L-pipecolate + malonyl-CoA + 3 NADPH + 5 H(+) = (1R,8aS)-octahydroindolizin-1-ol + CO2 + 3 NADP(+) + CoA + 2 H2O
